Curated chemical-gene interactions, Comparative Toxicogenomics Database
Organism: Callithrix

Interactions in context:
- CYP17A1 protein results in increased hydroxylation of the compound (PMID 15459122)

Compound: Pregnenolone (MeSH D011284)
